DUSP6 (dual specificity phosphatase 6)
Signalling relations curated in SPIKE. Organism: Homo sapiens.

Upstream: ZBTB16 activates (+) DUSP6 by transcription regulation [Doulatov 2009, PMID 19723763]
Upstream: FOXO3 activates (+) DUSP6 by transcription regulation [Delpuech 2007, PMID 17452451]
Downstream: DUSP6 inhibits (-) ERK by dephosphorylation, acting on MAPK6 [Chan 2008, PMID 18632752]
Interacts with: TEX11 (IP) [PMID 16189514, 16713569]; MDFI (IP) [PMID 16189514, 16713569]; ZNF212 (Y2H) [PMID 18255255]